Pathway: L-arginine biosynthesis
Organism: Ricinus communis (Castor bean)

Class: Amino-acid biosynthesis

Sub-pathway: L-ornithine and N-acetyl-L-glutamate from L-glutamate and N(2)-acetyl-L-ornithine (cyclic)
Step 1 of 1: Arginine biosynthesis bifunctional protein ArgJ, chloroplastic, gene RCOM_1202350, UniProt B9SZB6, EC 2.3.1.35, 2.3.1.1
  N(2)-acetyl-L-ornithine + L-glutamate = N-acetyl-L-glutamate + L-ornithine [RHEA:15349]
  L-glutamate + acetyl-CoA = N-acetyl-L-glutamate + CoA + H(+) [RHEA:24292]
  Location: Plastid, chloroplast
  Function: Catalyzes two activities which are involved in the cyclic version of arginine biosynthesis: the synthesis of acetylglutamate from glutamate and acetyl-CoA, and of ornithine by transacetylation between acetylornithine and glutamate.
  Evidence for the pathway: by sequence model

Sub-pathway: N(2)-acetyl-L-ornithine from L-glutamate
Step 1 of 4: Arginine biosynthesis bifunctional protein ArgJ, chloroplastic, gene RCOM_1202350, UniProt B9SZB6, EC 2.3.1.35, 2.3.1.1
  N(2)-acetyl-L-ornithine + L-glutamate = N-acetyl-L-glutamate + L-ornithine [RHEA:15349]
  L-glutamate + acetyl-CoA = N-acetyl-L-glutamate + CoA + H(+) [RHEA:24292]
  Location: Plastid, chloroplast
  Function: Catalyzes two activities which are involved in the cyclic version of arginine biosynthesis: the synthesis of acetylglutamate from glutamate and acetyl-CoA, and of ornithine by transacetylation between acetylornithine and glutamate.
  Evidence for the pathway: by sequence model
